A human signalling or metabolic network element (an asterisk marks a variant)

[Definition]
EGFR* -> PI3K -> PIP3 -> AKT -| BAD

[Steps]
1. EGFR* activates PI3K (PIK3CA, PIK3CB, PIK3CD).
2. PI3K leads to PIP3 (Phosphatidylinositol-3, 4, 5-trisphosphate).
3. PIP3 activates AKT (AKT1, AKT2, AKT3).
4. AKT inhibits BAD.

[Variants]
  1956v5 (EGFR*)  EGFR mutation in glioblastoma

[Metabolites]
  Phosphatidylinositol-3,4,5-trisphosphate (C05981)

[Genes]
  EGFR; epidermal growth factor receptor (GeneID 1956)
  PIK3CA; phosphatidylinositol-4,5-bisphosphate 3-kinase catalytic subunit alpha (GeneID 5290)
  PIK3CB; phosphatidylinositol-4,5-bisphosphate 3-kinase catalytic subunit beta (GeneID 5291)
  PIK3CD; phosphatidylinositol-4,5-bisphosphate 3-kinase catalytic subunit delta (GeneID 5293)
  AKT1; AKT serine/threonine kinase 1 (GeneID 207)
  AKT2; AKT serine/threonine kinase 2 (GeneID 208)
  AKT3; AKT serine/threonine kinase 3 (GeneID 10000)
  BAD; BCL2 associated agonist of cell death (GeneID 572)

This network is Mutation-activated EGFR to PI3K signaling pathway.
KEGG network element N00514, Homo sapiens
Type: Variant

[Network maps]
  Glioma (nt06273)
  PI3K signaling (cancer) (nt06214)

[Pathways]
  Glioma (hsa05214)

[Diseases]
  Glioma (H00042)

[References]
  Hatanpaa KJ et al. Epidermal growth factor receptor in glioma: signal transduction, neuropathology, imaging, and radioresistance. Neoplasia 12:675-84 (2010) doi:10.1593/neo.10688
  Xu H et al. Epidermal growth factor receptor in glioblastoma. Oncol Lett 14:512-516 (2017) doi:10.3892/ol.2017.6221
  An Z et al. Epidermal growth factor receptor and EGFRvIII in glioblastoma: signaling pathways and targeted therapies. Oncogene 37:1561-1575 (2018) doi:10.1038/s41388-017-0045-7
